Galactose metabolism in Salmonella schwarzengrund (strain CVM19633)

Class: Carbohydrate metabolism

Member: Galactokinase, gene galK (SeSA_A0924), UniProt B4TQR9, EC 2.7.1.6
  alpha-D-galactose + ATP = alpha-D-galactose 1-phosphate + ADP + H(+) [RHEA:13553]
  Location: Cytoplasm
  Function: Catalyzes the transfer of the gamma-phosphate of ATP to D-galactose to form alpha-D-galactose-1-phosphate (Gal-1-P).
  Evidence for the pathway: by sequence model
